pralidoxime
Oryctolagus cuniculus, Comparative Toxicogenomics Database, MeSH C028797

Interactions in context:
- pralidoxime inhibits the reaction [Dichlorvos results in decreased activity of ACHE protein modified form] (PMID 10473783)
- pralidoxime inhibits the reaction [Isoflurophate results in decreased activity of ACHE protein modified form] (PMID 10473783)
- pralidoxime inhibits the reaction [Methyl Parathion results in decreased activity of ACHE protein] (PMID 10473783)
- pralidoxime inhibits the reaction [Paraoxon results in decreased activity of ACHE protein] (PMID 20971170)
- pralidoxime inhibits the reaction [Paraoxon results in decreased activity of ACHE protein modified form] (PMID 10473783)
- pralidoxime inhibits the reaction [Parathion results in decreased activity of ACHE protein] (PMID 10473783)
